Relations of Homo sapiens MIR573 in Comparative Toxicogenomics Database, through Pathway Commons

MIR573 is affected by beryllium sulfate [PMID 33197057]; chromium(6+) [PMID 35101437].